Regulated operon: alsSD
Species: Bacillus subtilis 168
Database: DBTBS 4.1

Genes; Synonyms; Direction; Genome position; function, COG ID and conserved groups, where given
alsS; -; 3709628..3711340; COG0028EH; ilvB-BAC
alsD; -; 3708799..3709566; COG3527Q; alsD-BAC
Operon evidence: Genome analysis
Reference: Renna MC, et al. (1993)
Comments:
Binding factor
Regulation; Location; Absolute position; Binding seq.(cis-element); Experimental evidence
AlsR; Positive; ND; ND; ND
Renna MC, et al. (1993): DP DB
CcpA; Positive; ND; ND; ND
Renna MC, et al. (1993): DB
SigA; Promoter; -46:+17; 3711378..3711440; GAATCGATATTGGAGGTCAATTTCCAAAGAGTGTATAGTGAAACTTATCACAAGATATTTAAA
Renna MC, et al. (1993): PE
YdiH; Negative; -59:-24; 3711380..3711415; AAAGAGTGTATAGTGAAACTTATCACAAGATATTTA
Reents H, et al. (2006): RG
ArfM; Positive; ND; ND; ND
Cruz Ramos H, et al. (2000): NB
Terminator sequence; Absolute position; Position from stop codon; Free energy [kcal/mol]
Downstream of
AGAAAGCCCCTTTTAGCAGGGCTTTCTTTTTATTTGG >>>> <<<<
alsD
